A strategic proposal for enhancing tumor sensitivity to radiation via inhibiting mTOR signaling
mTOR-Mediated Antioxidant Activation in Solid Tumor Radioresistance. Yunseo Woo, et al. J Oncol. 2019;2019:5956867. PMC6942807, F4

A strategic proposal for enhancing tumor sensitivity to radiation via inhibiting mTOR signaling. Activated mTORC1 signaling in tumors might effectively eliminate radiation-induced ROS through promoting antioxidant mechanisms. However, inhibiting mTOR signaling might attenuate the antioxidant KEAP1-NRF2 pathway. Therefore, blockade of mTOR signaling in tumors might be an alternative strategy to increase tumor susceptibility to radiation.

Text mining of the figure suggests these Homo sapiens genes: RPTOR, MTOR
